MNXR111827: R08272

Reaction: N,N-Didesmethyltamoxifen = N-Desmethyltamoxifen
Not balanced or not checked.
EC numbers: 1.14.14.-; 1.14.14.1 (unspecific monooxygenase)

The same reaction in each source database:
- KEGG R08272: N-Desmethyltamoxifen <=> N,N-Didesmethyltamoxifen
- ModelSEED rxn11800 (R08272): N-Desmethyltamoxifen = N,N-Didesmethyltamoxifen
